Organism: Rhizobium etli (strain CIAT 652)

Sub-pathway: 5-amino-1-(5-phospho-D-ribosyl)imidazole from N(2)-formyl-N(1)-(5-phospho-D-ribosyl)glycinamide
Step 1 of 2: Phosphoribosylformylglycinamidine synthase subunit PurL, gene purL (RHECIAT_CH0002396), UniProt B3PPS1, EC 6.3.5.3
  N(2)-formyl-N(1)-(5-phospho-beta-D-ribosyl)glycinamide + L-glutamine + ATP + H2O = 2-formamido-N(1)-(5-O-phospho-beta-D-ribosyl)acetamidine + L-glutamate + ADP + phosphate + H(+) [RHEA:17129]
  Location: Cytoplasm
  Function: Part of the phosphoribosylformylglycinamidine synthase complex involved in the purines biosynthetic pathway. Catalyzes the ATP-dependent conversion of formylglycinamide ribonucleotide (FGAR) and glutamine to yield formylglycinamidine ribonucleotide (FGAM) and glutamate. The FGAM synthase complex is composed of three subunits. PurQ produces an ammonia molecule by converting glutamine to glutamate. PurL transfers the ammonia molecule to FGAR to form FGAM in an ATP-dependent manner. PurS interacts with PurQ and PurL and is thought to assist in the transfer of the ammonia molecule from PurQ to PurL.
  Evidence for the pathway: by sequence model
Step 2 of 2: Phosphoribosylformylglycinamidine cyclo-ligase, gene purM (RHECIAT_CH0001556), UniProt B3PV93, EC 6.3.3.1
  2-formamido-N(1)-(5-O-phospho-beta-D-ribosyl)acetamidine + ATP = 5-amino-1-(5-phospho-beta-D-ribosyl)imidazole + ADP + phosphate + H(+) [RHEA:23032]
  Location: Cytoplasm
  Evidence for the pathway: by sequence model

Sub-pathway: 5-formamido-1-(5-phospho-D-ribosyl)imidazole-4-carboxamide from 5-amino-1-(5-phospho-D-ribosyl)imidazole-4-carboxamide (10-formyl THF route)
Step 1 of 1: Bifunctional purine biosynthesis protein PurH, gene purH (RHECIAT_CH0004399), UniProt B3PS36, EC 2.1.2.3, 3.5.4.10
  (6R)-10-formyltetrahydrofolate + 5-amino-1-(5-phospho-beta-D-ribosyl)imidazole-4-carboxamide = 5-formamido-1-(5-phospho-D-ribosyl)imidazole-4-carboxamide + (6S)-5,6,7,8-tetrahydrofolate [RHEA:22192]
  IMP + H2O = 5-formamido-1-(5-phospho-D-ribosyl)imidazole-4-carboxamide [RHEA:18445]
  Evidence for the pathway: by sequence model

Sub-pathway: IMP from 5-formamido-1-(5-phospho-D-ribosyl)imidazole-4-carboxamide
Step 1 of 1: Bifunctional purine biosynthesis protein PurH, gene purH (RHECIAT_CH0004399), UniProt B3PS36, EC 2.1.2.3, 3.5.4.10
  (6R)-10-formyltetrahydrofolate + 5-amino-1-(5-phospho-beta-D-ribosyl)imidazole-4-carboxamide = 5-formamido-1-(5-phospho-D-ribosyl)imidazole-4-carboxamide + (6S)-5,6,7,8-tetrahydrofolate [RHEA:22192]
  IMP + H2O = 5-formamido-1-(5-phospho-D-ribosyl)imidazole-4-carboxamide [RHEA:18445]
  Evidence for the pathway: by sequence model

Pathway: IMP biosynthesis via de novo pathway (purine metabolism) in Rhizobium etli (strain CIAT 652).
